Type: protein
Organism: Homo sapiens

Targets:
- [this protein] up-regulates Macrophage_differentiation (phenotype) (indirect). PMID 11175361
- [this protein] down-regulates Apoptosis (phenotype) (indirect). PMID 11175361
- [this protein] increases the expression of BGLAP by transcriptional regulation. PMID 11175361
- [this protein] increases the expression of IBSP by transcriptional regulation. PMID 11175361
- [this protein] increases the expression of SPARC by transcriptional regulation. PMID 11175361
- [this protein] increases the expression of SPP1 by transcriptional regulation. PMID 11175361

Regulator: ETS2
Identifier: P15036
Protein name: Protein C-ets-2